garcinone C
Homo sapiens, Comparative Toxicogenomics Database, MeSH C000596092

Interactions in context:
- garcinone C inhibits the reaction [APP protein binds to APP protein] (PMID 38552766)

Effects on cell and tissue processes:
- garcinone C results in decreased cellular metabolic process, in MDA-MB-231 Cells (PMID 32691623)
- garcinone C results in decreased cellular metabolic process, in Prostate, Cell Line, Tumor (PMID 32691623)
